lawsone biosynthesis

Organisms with evidence: not recorded in this copy
Source: MetaCyc

Reaction steps:
1. 1,4-dihydroxy-2-naphthoate => lawsone (RXN-9103)
   no enzyme is linked to this step in the database

Identifier: PWY-5801
Pathway class: Quinone Secondary Metabolite Biosynthesis
Linked pathways: 1,4-dihydroxy-2-naphthoate -> 1,4-dihydroxy-2-naphthoate biosynthesis II (plants)
Expected taxonomic range: Gunneridae
Expected taxonomic range: Balsaminaceae
